glutaryl-CoA degradation

Source: MetaCyc pathway diagram

Processes:
1. an oxidized electron-transfer flavoprotein + glutaryl-CoA + H+ => (E)-glutaconyl-CoA + a reduced electron-transfer flavoprotein
   catalysed by: GcdH
2. H+ + (E)-glutaconyl-CoA => CO2 + crotonyl-CoA
   catalysed by: GcdH; glutaconyl-CoA decarboxylase (GcdD, GcdB, GcdA, GcdC)
3. H2O + crotonyl-CoA <=> (S)-3-hydroxybutanoyl-CoA
   catalysed by: Crt (inhibited by crotonyl-CoA); enoyl-CoA hydratase; crotonase; Ech; crotonyl-CoA hydratase/(S)-3-hydroxybutyryl-CoA dehydrogenase
4. NAD+ + (S)-3-hydroxybutanoyl-CoA => H+ + NADH + acetoacetyl-CoA
   catalysed by: Hbd; crotonyl-CoA hydratase/(S)-3-hydroxybutyryl-CoA dehydrogenase; MdpX
5. acetoacetyl-CoA + coenzyme A <=> 2 acetyl-CoA
   catalysed by: acetyl-CoA C-acetyltransferase; BktB; AtoB (inhibited by acetoacetyl-CoA); cytosolic acetyl-CoA acetyltransferase; acetoacetyl-CoA thiolase; Thl (inhibited by iodoacetamide, coenzyme A, butanoyl-CoA, ATP, 5,5'-dithio-bis-2-nitrobenzoate); MvaE (inhibited by coenzyme A); PhaA; mitochondrial acetyl-CoA acetyltransferase (needs or is activated by Na+ [mitochondrial matrix], K+ [mitochondrial matrix]); PhbA; Erg10; acetyl-CoA acetyltransferase

Identifier: PWY-5177
